A lipid-related gene of Homo sapiens (LIPID MAPS Proteome Database).

EC Number: 3.1.1.3
Summary: The protein encoded by this gene has substantial phospholipase activity and may be involved in lipoprotein metabolism and vascular biology. This protein is designated a member of the TG lipase family by its sequence and characteristic lid region which provides substrate specificity for enzymes of the TG lipase family. [provided by RefSeq, Jul 2008]
Catalytic Activity: Triacylglycerol + H(2)O = diacylglycerol + a carboxylate.
Enzyme Regulation: Inhibited by serum.
Function: Has phospholipase and triglyceride lipase activities. Hydrolyzes high density lipoproteins (HDL) more efficiently than other lipoproteins. Binds heparin.
Similarity: Belongs to the AB hydrolase superfamily. Lipase family.
Similarity: Contains 1 PLAT domain. {ECO
Subcellular Location: Secreted.
Subunit: Head to tail homodimer.
Tissue Specificity: High level of expression in the liver, placenta, lung, thyroid, kidney, testis and in the corpus luteum of the ovary. Expressed also in coronary artery endothelial cells, umbilical vein endothelial cells and in hepatocytes and osteosarcoma cell lines. Not detected in heart, brain and muscle.
KEGG pathways: Acylglycerol degradation; Glycerolipid metabolism; Metabolic pathways
GO function: heparin binding (IEA); lipoprotein lipase activity (IEA); phosphatidylcholine 1-acylhydrolase activity (IDA); phospholipase activity (IDA)
GO process: cell proliferation (IEA); cholesterol homeostasis (IMP); high-density lipoprotein particle remodeling (IMP); lipid metabolic process (TAS); phospholipid catabolic process (NAS); phospholipid homeostasis (IMP); positive regulation of cholesterol transport (IDA); positive regulation of high-density lipoprotein particle clearance (IMP); regulation of lipoprotein metabolic process (IEA); response to nutrient (IEA); reverse cholesterol transport (IMP)
GO component: extracellular space (IDA)
Domains: Alpha/Beta hydrolase fold; Lipase, N-terminal; Lipase/lipooxygenase, PLAT/LH2; Lipoprotein lipase; Lipoprotein_lipase_LIPH; PLAT/LH2 domain; Triacylglycerol lipase family

Name of this entry: LIPG, lipase, endothelial (Homo sapiens).